2,4-Dihydroxy-6-(N'-ethyl)amino-1,3,5-triazine (cpd03966) in ModelSEED biochemistry

formula C5H8N4O2, charge 0, mass 156.0; SMILES CCNc1nc(=O)[nH]c(=O)[nH]1; InChIKey ILHRXTGGTUPFJR-UHFFFAOYSA-N

Synonyms: N-ethylammelide; N-Ethylammelide; OOET

KEGG C06558; MetaCyc CPD-807

Formed in:
- H2O + H+ + Deisopropylhydroxyatrazine => NH3 + 2,4-Dihydroxy-6-(N'-ethyl)amino-1,3,5-triazine (rxn03859, EC 3.5.99.-)
- H2O + H+ + Hydroxyatrazine => 2,4-Dihydroxy-6-(N'-ethyl)amino-1,3,5-triazine + 2-Propanamine (rxn25244)
Consumed in:
- H2O + H+ + 2,4-Dihydroxy-6-(N'-ethyl)amino-1,3,5-triazine <=> Ethylamine + Cyanuric acid (rxn03858, EC 3.5.99.-)